Adagrasib in the treatment of colorectal cancer
Adagrasib in the treatment of colorectal cancer. Sara F. Haddad, et al. Future Oncol. 2025 Jul 6;21(18). PMC12323406, F1

KRAS signaling pathway and possible therapeutic combinations to overcome resistance

Automatic matches of the figure's words to Homo sapiens gene names (unchecked): SOS1, KRAS, GRB2
